Pathway: XMP biosynthesis via salvage pathway
Organism: Escherichia coli (strain SE11)

Class: Purine metabolism

Sub-pathway: XMP from xanthine
Step 1 of 1: Xanthine-guanine phosphoribosyltransferase, gene gpt (ECSE_0258), UniProt B6I018, EC 2.4.2.-, 2.4.2.22
  guanine + 5-phospho-alpha-D-ribose 1-diphosphate => GMP + diphosphate [RHEA:25424]
  xanthine + 5-phospho-alpha-D-ribose 1-diphosphate => XMP + diphosphate [RHEA:10800]
  hypoxanthine + 5-phospho-alpha-D-ribose 1-diphosphate => IMP + diphosphate [RHEA:17973]
  Cofactors: Mg(2+)
  Location: Cell inner membrane; Peripheral membrane protein
  Function: Purine salvage pathway enzyme that catalyzes the transfer of the ribosyl-5-phosphate group from 5-phospho-alpha-D-ribose 1-diphosphate (PRPP) to the N9 position of the 6-oxopurines guanine and xanthine to form the corresponding ribonucleotides GMP (guanosine 5'-monophosphate) and XMP (xanthosine 5'-monophosphate), with the release of PPi. To a lesser extent, also acts on hypoxanthine.
  Evidence for the pathway: by sequence model
